# Adipose tissue
Organism: Homo sapiens
Source: UniProt tissue, tissue

Members (82):
1. ACACB, ADIRF, AGPAT1, AGPAT2, AGPAT3, AKR1B15, AOC3, AOX1, APOE, ASIP, B3GALNT2, BBS1, BRD8, BSCL2, C1QL3, C1QL4, C1QTNF2, C1QTNF9, CIDEC, CYP19A1, CYP26A1, DBI, DDR1, DNAJC6, ECM2, FAP, FFAR3, FFAR4, FNDC4, GCKR, GFRAL, GPAT3, GPT, GPT2, HCAR2, HCAR3, HPGDS, HSPB1, HSPB7, IGF1R, IL36B, INSR, LGALS12, LPCAT3, LPIN1, LYRM1, MGLL, MRPL17, NAPEPLD, NBPF12
2. NOCT, NPFFR2, NR1D1, NR1D2, OSBPL11, P2RY14, PAIP2, PEG10, PIK3R3, PNPLA2, PPARG, PPIAL4A, RAB28, REPIN1, RETN, RETSAT, RRAD, SERTAD2, SFRP2, SLC27A4, SLC2A5, SMARCD3, SOX13, SPART, STEAP4, TBC1D4, TM4SF19, TNMD, TRARG1, TTBK1, VAMP1, ZBED3